Type: protein
Organism: Homo sapiens

Curated causal relations that act on it:
USF1 (Upstream stimulatory factor 1) increases the expression of [this protein] by transcriptional regulation (indirect).
  Evidence (PMID 22625849; Homo sapiens): The present study provides the first evidence that USF1 activates [this protein] gene expression through the E-box motif and suggests a potential mechanism (disruption of the E-box) by which [this protein] promoter methylation reduces [this protein] expression in cancer.

Regulated entity: GATA5
Identifier: Q9BWX5
Protein name: Transcription factor GATA-5